MNXR185749: 3-phosphoshikimate 1-carboxyvinyltransferase

Reaction: 3-phosphoshikimate + phosphoenolpyruvate = phosphate
Not balanced or not checked.
Compounds:
- 3-phosphoshikimate (MNXM1265; chebi:145989), C7H8O8P, charge -3, SMILES O=C([O-])C1=C[C@@H](OP(=O)([O-])[O-])[C@@H](O)[C@H](O)C1
- phosphoenolpyruvate (MNXM73; chebi:58702), C3H2O6P, charge -3, SMILES C=C(OP(=O)([O-])[O-])C(=O)[O-]
- phosphate (MNXM9; chebi:43474), HO4P, charge -2, SMILES [H]OP(=O)([O-])[O-]
EC numbers: 2.5.1.19 (3-phosphoshikimate 1-carboxyvinyltransferase)

The same reaction in each source database:
- ModelSEED rxn44480: Phosphoenolpyruvate + 3-phosphoshikimate = Phosphate
